# BNIP3
Type: protein
Organism: Homo sapiens
Identifier: Q12983
Protein name: BCL2/adenovirus E1B 19 kDa protein-interacting protein 3

Curated causal relations that act on it:
HIF-1 complex (complex: ARNT, HIF1A) increases the expression of BNIP3 by transcriptional regulation.
  Evidence (PMID 27692180; Homo sapiens): HIF-1 promotes glycolysis by transcriptionally upregulating GLUT1, GLUT3, HK1, and HK2. HIF-1 also suppresses oxidative phosphorylation by the upregulation of gene expression of BNIP3, BNIP3L, LDHA, and PDK1. In addition, HIF-1 can inhibit apoptosis by suppressing the expression of BID.